D-serine degradation

Organism: Arabidopsis thaliana
Source: AraCyc 15.0

Steps:
1. D-serine => 2-aminoprop-2-enoate + H2O + H+ (RXN-15581)
   enzyme: AT4G11640.1, encoded by AT4G11640.1; evidence: computational
2. 2-aminoprop-2-enoate => 2-iminopropanoate (RXN-15124; spontaneous)
   part of the overall reaction D-serine => pyruvate + ammonium
   enzyme: serine racemase, encoded by AT4G11640.1; evidence: experimental, PMID 16483618
3. 2-iminopropanoate + H2O => pyruvate + ammonium (EC 3.5.99.10; RXN-15127; spontaneous)
   enzyme: 2-iminopropanoate deaminase, encoded by AT3G20390.2; evidence: computational

Genes (2): SR, AT3G20390

Identifier: PWY0-1535
Pathway class: D-Amino Acid Degradation
Part of: D-serine metabolism

Summary:
Escherichia coli is able to utilize D-serine as the sole source of carbon and nitrogen for growth [PMID 1090588]. D-serine also has a bacteriostatic effect due to its effect on the biosynthesis of L-serine and pantothenate [PMID 4574697]. Detoxification of D-serine and its utilization as a carbon and nitrogen source are accomplished by a single enzyme, D-serine ammonia-lyase [PMID 14216615]. D-serine ammonia-lyase catalyzes the deamination of D-serine to form pyruvate and ammonia; expression of the enzyme is induced by D-serine [PMID 13271312, 14216615, 14216616]. 

Recently, it has been shown that the ability to utilize and/or detoxify D-serine plays a role in pathogenesis [PMID 12823810, 17088369, 17785472, 19674114].

The vertebrate brain contains significant amounts of D-serine which has a role in N-methyl-D-aspartate receptor function. In the mammalian brain D-serine produced from L-serine by the bifunctional serine racemase/D-serine dehydratase is mainly degraded by EC 1.4.3.3. However in the avian brain, D-amino acid oxidase is not expressed and D-serine is degraded by EC 4.3.1.18 (D-serine dehydratase). In other avian tissues, both enzymes are present [PMID 17254537, 21676877]. D-serine dehydratase has also been identified in yeast [PMID 17937657]. Like mammals, plants have a bifunctional serine racemase/D-serine dehydratase [PMID 16483618] (see pathway D-serine metabolism).
